A KEGG ortholog group

## Diseases
* Primary microcephaly (H00269)

## Functional classification
* KEGG Orthology (KO) > Brite Hierarchies > Protein families: genetic information processing > Chromosome and associated proteins
* Chromosome and associated proteins > Eukaryotic type > Centrosome formation proteins > Other centrosome associated proteins

Name of this ortholog: abnormal spindle-like microcephaly-associated protein
KEGG ortholog K16743
Symbol: ASPM, ASP

## Genes in model organisms
* Homo sapiens (human): ASPM
* Mus musculus (house mouse): Aspm
* Drosophila melanogaster (fruit fly): asp
* Caenorhabditis elegans (nematode): aspm-1
* Arabidopsis thaliana (thale cress): AT4G21820
* Rattus norvegicus (rat): Aspm
* Danio rerio (zebrafish): aspm
* Oryza sativa japonica (Japanese rice): 4343388

## References
* Zhong X et al. The abnormal spindle-like, microcephaly-associated (ASPM) gene encodes a centrosomal protein. Cell Cycle 4:1227-9 (2005) doi:10.4161/cc.4.9.2029
* do Carmo Avides M and Glover DM. Abnormal spindle protein, Asp, and the integrity of mitotic centrosomal microtubule organizing centers. Science 283:1733-5 (1999) doi:10.1126/science.283.5408.1733
